Pathway figure: Modified dendritic cell-derived exosomes activate both NK cells and T cells through the NKG2D/NKG2D-L pathway to kill CML cells with or without T315I mutation
Paper: Modified dendritic cell-derived exosomes activate both NK cells and T cells through the NKG2D/NKG2D-L pathway to kill CML cells with or without T315I mutation. Zhuanyun Du, et al. Exp Hematol Oncol. 2022;11:36. PMC9172178, F8

Caption: Schematic illustration of CML-RAE-1γ-Dex-based cancer immunotherapy. CML-RAE-1γ-Dex augment NK-cell and CD4+ and CD8+ T-cell activation in an NKG2D-dependent manner and amplify the immune response by promoting NK/T-cell proliferation. Created with BioRender.com
